Adenosylcobalamin biosynthesis in Polaromonas naphthalenivorans (strain CJ2)

Class: Cofactor biosynthesis

Member: Cobyric acid synthase, gene cobQ (Pnap_2146), UniProt A1VP76
  Function: Catalyzes amidations at positions B, D, E, and G on adenosylcobyrinic A,C-diamide. NH(2) groups are provided by glutamine, and one molecule of ATP is hydrogenolyzed for each amidation.
  Evidence for the pathway: by sequence model

Sub-pathway: cob(II)yrinate a,c-diamide from sirohydrochlorin (anaerobic route)
Step 6 of 10: Cobalt-precorrin-5B C(1)-methyltransferase, gene cbiD (Pnap_2160), UniProt A1VP90, EC 2.1.1.195
  Co-precorrin-5B + S-adenosyl-L-methionine = Co-precorrin-6A + S-adenosyl-L-homocysteine [RHEA:26285]
  Evidence for the pathway: by sequence model

Sub-pathway: adenosylcobalamin from cob(II)yrinate a,c-diamide
Step 7 of 7: Adenosylcobinamide-GDP ribazoletransferase, gene cobS (Pnap_0641), UniProt A1VJY2, EC 2.7.8.26
  alpha-ribazole + adenosylcob(III)inamide-GDP = adenosylcob(III)alamin + GMP + H(+) [RHEA:16049]
  alpha-ribazole 5'-phosphate + adenosylcob(III)inamide-GDP = adenosylcob(III)alamin 5'-phosphate + GMP + H(+) [RHEA:23560]
  Cofactors: Mg(2+)
  Location: Cell inner membrane; Multi-pass membrane protein
  Function: Joins adenosylcobinamide-GDP and alpha-ribazole to generate adenosylcobalamin (Ado-cobalamin). Also synthesizes adenosylcobalamin 5'-phosphate from adenosylcobinamide-GDP and alpha-ribazole 5'-phosphate.
  Evidence for the pathway: by sequence model
